Organism: Shewanella baltica (strain OS185)

Member: Cyclic pyranopterin monophosphate synthase, gene moaC (Shew185_0278), UniProt A6WI10, EC 4.6.1.17
  (8S)-3',8-cyclo-7,8-dihydroguanosine 5'-triphosphate = cyclic pyranopterin phosphate + diphosphate [RHEA:49580]
  Evidence for the pathway: by sequence model

Pathway: molybdopterin biosynthesis (cofactor biosynthesis) in Shewanella baltica (strain OS185).
